MNXR192910: reaction in the MetaNetX namespace

Reaction: feruloyl diketide (MNXM1132197) + (E)-feruloyl-CoA (MNXM1369395) + H(+) (MNXM1) = Curcumin (MNXM1363623) + CO2 (MNXM13) + CoA (MNXM727276)
Mass and charge balanced.

The same reaction in each source database:
- MetaCyc RXN-21155: feruloyl diketide + feruloyl-CoA + H+ => curcumin + coenzyme A + CO2
